Organism: Escherichia coli (strain ATCC 8739 / DSM 1576 / NBRC 3972 / NCIMB 8545 / WDCM 00012 / Crooks)

Sub-pathway: AMP from ADP
Step 1 of 1: Adenylate kinase, gene adk (EcolC_3142), UniProt B1IZC0, EC 2.7.4.3
  AMP + ATP = 2 ADP [RHEA:12973]
  Location: Cytoplasm
  Function: Catalyzes the reversible transfer of the terminal phosphate group between ATP and AMP. Plays an important role in cellular energy homeostasis and in adenine nucleotide metabolism.
  Evidence for the pathway: by sequence model

Sub-pathway: AMP from adenine
Step 1 of 1: Adenine phosphoribosyltransferase, gene apt (EcolC_3147), UniProt B1IZC5, EC 2.4.2.7
  AMP + diphosphate = 5-phospho-alpha-D-ribose 1-diphosphate + adenine [RHEA:16609]
  Location: Cytoplasm
  Function: Catalyzes a salvage reaction resulting in the formation of AMP, that is energically less costly than de novo synthesis.
  Evidence for the pathway: by sequence model

Pathway: AMP biosynthesis via salvage pathway (purine metabolism) in Escherichia coli (strain ATCC 8739 / DSM 1576 / NBRC 3972 / NCIMB 8545 / WDCM 00012 / Crooks).
